Enzyme: Transferred to 1.14.14.94
EC 1.14.13.30
Class: Oxidoreductases > Acting on paired donors, with incorporation or reduction of molecular oxygen > With NADH or NADPH as one donor, and incorporation of one atom of oxygen into the other donor

[Comment]
Transferred entry: leukotriene-B4 20-monooxygenase. Now EC 1.14.14.94, leukotriene-B4 20-monooxygenase

[History]
EC 1.14.13.30 created 1989, deleted 2018
